# Prolactin receptor
Class: catalytic receptor
Family: Prolactin receptor family
Genes: human PRLR; mouse Prlr; rat Prlr

Ligands:
1. Endogenous: choriomammotropin [CSH1|CSH2] (agonist; human)
2. Endogenous: chorionic somatomammotropin hormone-like 1 [CSHL1] (agonist; human)
3. prolactin [PRL] (agonist; pKd 8.1; mouse; PMID 4362846)